Organism: Arabidopsis thaliana
Source: UbiBrowser, known E3 ligase substrates

Substrates (1):
- PEX5 (peroxin 5): PMID 22199232

E3 family: RING
E3 ubiquitin ligase: PEX12 (peroxin-12)
